Enzyme: cyanidin-3-O-glucoside 2''-O-glucuronosyltransferase
EC 2.4.1.254
Class: Transferases > Glycosyltransferases > Hexosyltransferases
Systematic name: UDP-alpha-D-glucuronate:cyanidin-3-O-beta-D-glucoside 2-O-beta-D-glucuronosyltransferase
Also called: BpUGT94B1; UDP-glucuronic acid:anthocyanin glucuronosyltransferase; UDP-glucuronic acid:anthocyanidin 3-glucoside 2'-O-beta-glucuronosyltransferase; BpUGAT; UDP-D-glucuronate:cyanidin-3-O-beta-glucoside 2-O-beta-glucuronosyltransferase

[Reaction]
UDP-alpha-D-glucuronate + cyanidin 3-O-beta-D-glucoside = UDP + cyanidin 3-O-(2-O-beta-D-glucuronosyl)-beta-D-glucoside

[Reactions in KEGG]
Cyanidin 3-O-(6-O-malonyl-beta-D-glucoside) + UDP-glucuronate <=> Cyanidin-3-O-(6''-O-malonyl-2''-O-glucuronyl)glucoside + UDP (R07932)
UDP-glucuronate + Cyanidin 3-O-glucoside <=> UDP + Cyanidin 3-O-(2-O-beta-D-glucuronosyl)-beta-D-glucoside (R09635)

[Substrates]
UDP-alpha-D-glucuronate; cyanidin 3-O-beta-D-glucoside

[Products]
UDP; cyanidin 3-O-(2-O-beta-D-glucuronosyl)-beta-D-glucoside

[Pathways]
Anthocyanin biosynthesis (map00942)

[Comment]
The enzyme is highly specific for cyanidin 3-O-glucosides and UDP-alpha-D-glucuronate. Involved in the production of glucuronosylated anthocyanins that are the origin of the red coloration of flowers of Bellis perennis [1].

[Orthologs]
cyanidin-3-O-glucoside 2''-O-glucuronosyltransferase (UGAT, K12937)

[History]
EC 2.4.1.254 created 2011

[References]
Sawada S et al. UDP-glucuronic acid:anthocyanin glucuronosyltransferase from red daisy (Bellis perennis) flowers. Enzymology and phylogenetics of a novel glucuronosyltransferase involved in flower pigment biosynthesis. J Biol Chem 280:899-906 (2005) PMID:15509561
Osmani SA et al. Catalytic key amino acids and UDP-sugar donor specificity of a plant glucuronosyltransferase, UGT94B1: molecular modeling substantiated by site-specific mutagenesis and biochemical analyses. Plant Physiol 148:1295-308 (2008) PMID:18829982
